Purine nucleotide biosynthesis in Escherichia coli (strain UTI89 / UPEC)

Class: Purine metabolism

Regulator: HTH-type transcriptional repressor PurR, gene purR (UTI89_C1849), UniProt Q1RBD7
  Function: Is the main repressor of the genes involved in the de novo synthesis of purine nucleotides, regulating purB, purC, purEK, purF, purHD, purL, purMN and guaBA expression. PurR is allosterically activated to bind its cognate DNA by binding the purine corepressors, hypoxanthine or guanine, thereby effecting transcription repression.
